A KEGG ortholog group

## Pathways
Endocytosis (map04144)

## Functional classification
KEGG Orthology (KO) > Brite Hierarchies > Protein families: genetic information processing > Membrane trafficking
KEGG Orthology (KO) > Brite Hierarchies > Protein families: signaling and cellular processes > Exosome
Membrane trafficking > Endosome - Lysosome transport > Endosomal sorting complexes required for transport (ESCRT) > ESCRT-I complex
Exosome > Exosomal proteins > Exosomal proteins of haemopoietic cells  (B-cell, T-cell, DC-cell, reticulocyte, and mast cell)
Exosome > Exosomal proteins > Exosomal proteins of other body fluids (saliva and urine)
Exosome > Exosomal proteins > Exosomal proteins of colorectal cancer cells
Exosome > Exosomal proteins > Exosomal proteins of bladder cancer cells

Name of this ortholog: ESCRT-I complex subunit VPS28
KEGG ortholog K12184
Symbol: VPS28

## Genes in model organisms
Homo sapiens (human): VPS28
Mus musculus (house mouse): Vps28
Drosophila melanogaster (fruit fly): Vps28
Caenorhabditis elegans (nematode): vps-28
Saccharomyces cerevisiae (budding yeast): VPS28
Arabidopsis thaliana (thale cress): VPS28-2, VPS28-1
Rattus norvegicus (rat): Vps28
Danio rerio (zebrafish): vps28
Schizosaccharomyces pombe (fission yeast): vps28
Oryza sativa japonica (Japanese rice): 4327840

## References
Bishop N et al. Mammalian class E vps proteins recognize ubiquitin and act in the removal of endosomal protein-ubiquitin conjugates. J Cell Biol 157:91-101 (2002) doi:10.1083/jcb.200112080
